Reaction: Phosphatidylethanolamine (18:1(9Z)/18:4(5Z,9Z,12Z,15Z)) + H2O = 1-(9Z)-octadecenoyl,2-(5Z,9Z,12Z,15Z)-octadecatetraenoyl-sn-glycerol 3-phosphate + ethanolamine
Not balanced or not checked.

The same reaction in each source database:
- BiGG: Ethanolamine + H+ + 1-(9Z)-octadecenoyl,2-(5Z,9Z,12Z,15Z)-octadecatetraenoyl-sn-glycerol 3-phosphate = H2O H2O + Phosphatidylethanolamine (18:1(9Z)/18:4(5Z,9Z,12Z,15Z))
- ModelSEED: H2O + phosphatidylethanolamine (18:1(9Z)/18:4(5Z,9Z,12Z,15Z)) = H+ + Aminoethanol + 1-(9Z)-octadecenoyl,2-(5Z,9Z,12Z,15Z)-octadecatetraenoyl-sn-glycerol 3-phosphate

Names: Phospholipase D (18:1(9Z)/18:4(5Z,9Z,12Z,15Z)); phospholipase D (18:1(9Z)/18:4(5Z,9Z,12Z,15Z)); R_PLPSD1819Z1845Z9Z12Z15Z

Source identifiers: BiGG PLPSD1819Z1845Z9Z12Z15Z, ModelSEED rxn35207
MetaNetX MNXR103036
